palatinase
Rhea reaction RHEA:68808

Enzyme classification: EC 3.2.1.219, palatinase
Equation: 6-O-alpha-D-glucopyranosyl-D-fructose + H2O = alpha-D-glucose + D-fructose
Left side:
- 6-O-alpha-D-glucopyranosyl-D-fructose [6-O-α-D-glucopyranosyl-D-fructofuranose]: CHEBI:18394; formula C12H22O11, charge 0; SMILES OC[C@H]1O[C@H](OC[C@H]2OC(O)(CO)[C@@H](O)[C@@H]2O)[C@H](O)[C@@H](O)[C@@H]1O
- H2O [water]: CHEBI:15377; formula H2O, charge 0; SMILES O
Right side:
- alpha-D-glucose [α-D-glucose]: CHEBI:17925; formula C6H12O6, charge 0; SMILES OC[C@H]1O[C@H](O)[C@H](O)[C@@H](O)[C@@H]1O
- D-fructose [D-fructofuranose]: CHEBI:37721; formula C6H12O6, charge 0; SMILES OC[C@H]1OC(O)(CO)[C@@H](O)[C@@H]1O
Reaction SMILES (left to right): OC[C@H]1O[C@H](OC[C@H]2OC(O)(CO)[C@@H](O)[C@@H]2O)[C@H](O)[C@@H](O)[C@@H]1O.[H]O[H]>>OC[C@H]1O[C@H](O)[C@H](O)[C@@H](O)[C@@H]1O.OC[C@H]1OC(O)(CO)[C@@H](O)[C@@H]1O
Status: approved, chemically balanced.
Cross-references: MetaCyc RXN-23701; KEGG R13126

Enzymes curated in Swiss-Prot (2 proteins, 2 organisms):
- Erwinia rhapontici (Pectobacterium rhapontici): palQ, Palatinase (Q9AI62; physiological direction left-to-right; experimental; PMID:11274100)
- Homo sapiens (Human): MGAM, Maltase-glucoamylase (O43451; physiological direction left-to-right; experimental; PMID:27480812)

Literature: PMID:27480812
